chtl-1, Protein CHTL-1 (Caenorhabditis elegans)

Lipid-related gene in the LIPID MAPS Proteome Database (LMP008036). Gene ID 180809. UniProt Q20026.

Synonyms: CELE_F35C8.7
Reactome pathways: Glycerophospholipid biosynthesis; Phospholipid metabolism; Synthesis of PC; Transport of glucose and other sugars, bile salts and organic acids, metal ions and amine compounds
GO component: integral component of membrane (IEA)
Domains: Choline transporter-like